Compound: (4R,7R)-4-Isopropenyl-7-methyl-2-oxo-oxepanone
KEGG compound C11402

Properties
* Formula: C10H16O2
* Exact mass: 168.1150
* Mol weight: 168.23

Reactions
* (1R,4R)-Dihydrocarvone + NADPH + Oxygen + H+ <=> (4R,7R)-4-Isopropenyl-7-methyl-2-oxo-oxepanone + NADP+ + H2O (R06386, EC 1.14.13.105)
* (4R,7R)-4-Isopropenyl-7-methyl-2-oxo-oxepanone + H2O <=> (3R)-6-Hydroxy-3-isopropenyl-heptanoate (R06390, EC 3.1.1.83)

Pathways
* Limonene and pinene degradation (map00903)
* Microbial metabolism in diverse environments (map01120)
* Degradation of aromatic compounds (map01220)

Classification
* Lipids > PR  Prenol lipids > PR01 Isoprenoids > PR0102 C10 isoprenoids (monoterpenes) > PR010209 Menthane monoterpenoids

Cross-references
* PubChem: 13576
* ChEBI: 228
* LIPIDMAPS: LMPR0102090058
* 3DMET: B04248
* NIKKAJI: J2.774.301C
